Zp3 (MGI:MGI:99215)
Organism: Mus musculus
Type: Gene Ontology causal activity model

Annotated activities:
- Zp3 acts causally upstream of or within binding of sperm to zona pellucida [PMID 11739644]
- Zp3 has protein binding; input Zp3r [PMID 7604284]
- Zp3 has protein binding; input Acr [PMID 11739644]
- Zp3 has protein binding; input B4galt1 [PMID 9374408]